Olfr330 (MGI:MGI:3030164)
Organism: Mus musculus
Type: Gene Ontology causal activity model

Annotated activities:
- Or2t48 acts causally upstream of or within G protein-coupled receptor signaling pathway [PMID 14611657]
- Or2t48 acts causally upstream of or within sensory perception of smell [PMID 14611657]
- Or2t48 has olfactory receptor activity [PMID 14611657]
Other statements:
- Or2t48 (located in membrane) [PMID 14611657]